RAB33B
Type: protein
Organism: Homo sapiens
Identifier: Q9H082
Protein name: Ras-related protein Rab-33B

Targets:
RAB33B up-regulates ATG16L1 by binding. PMID 18448665
RAB33B up-regulates the activity of RIC1-RGP1 guanyl-nucleotide exchange factor complex (complex) by binding. PMID 23091056